Schematic diagram describing the effect of oroxylin A on the inhibition of p53 degradation through the suppression of PTEN-regulated MDM2 expression
Oroxylin A promotes PTEN-mediated negative regulation of MDM2 transcription via SIRT3-mediated deacetylation to stabilize p53 and inhibit glycolysis in wt-p53 cancer cells. Kai Zhao, et al. J Hematol Oncol. 2015;8:41. PMC4419472, F9

Schematic diagram describing the effect of oroxylin A on the inhibition of p53 degradation through the suppression of PTEN-regulated MDM2 expression. Oroxylin A enhanced cellular SIRT3 level, causing the deacetylation of PTEN and promoting its lipid phosphatase activity. The activated PTEN suppressed the transcription of MDM2, which was responsible for the degradation of p53. As a result, oroxylin A inhibited p53 degradation and the p53-related glycolytic pathway.

Candidate Homo sapiens genes, from OCR of the figure and alias matching: SIRT3, PTEN, MDM2
